MNXR108759: R04250

Reaction: (2-aminoethyl)phosphonate (MNXM1692) = 2-(methylaminoethyl)phosphonate (MNXM6736)
Not balanced or not checked.
Compounds:
- (2-aminoethyl)phosphonate (MNXM1692; chebi:57418), C2H8NO3P, charge 0, SMILES [NH3+]CCP(=O)([O-])O
- 2-(methylaminoethyl)phosphonate (MNXM6736; chebi:231835), C3H10NO3P, charge 0, SMILES C[NH2+]CCP(=O)([O-])O

The same reaction in each source database:
- KEGG R04250: 2-Aminoethylphosphonate <=> N-Monomethyl-2-aminoethylphosphonate
- ModelSEED rxn02964 (R04250): Ciliatine = 2-Methylaminoethylphosphonate
